Aromatic-Acid (cpd22392) in ModelSEED biochemistry

formula CHO2R, charge 0; SMILES *C(=O)O

Synonyms: a carboxylated aromatic compound; an aromatic acid

MetaCyc Aromatic-Acid

Formed in:
- NADP + PPi + AMP + Aryl-Aldehyde <=> ATP + NADPH + Aromatic-Acid (rxn19188, EC 1.2.1.30)
- H2O + NAD + Aryl-Aldehyde <=> NADH + H+ + Aromatic-Acid (rxn19189, EC 1.2.1.29)
- H2O + O2 + Aryl-Aldehyde <=> H2O2 + Aromatic-Acid (rxn19190, EC 1.2.3.9)